MNXR133623: carboxymethylenebutenolidase

Reaction: maleylacetate + chloride = trans-4-carboxymethylenebut-2-en-4-olide + H2O
Not balanced or not checked.
Compounds:
- maleylacetate (MNXM1363849; chebi:16468), C6H4O5, charge -2, SMILES O=C([O-])/C=C\C(=O)CC(=O)[O-]
- chloride (MNXM735978; chebi:17996), Cl, charge -1, SMILES [Cl-]
- trans-4-carboxymethylenebut-2-en-4-olide (MNXM732408; chebi:38107), C6H4O4, charge 0, SMILES O=C(O)/C=C1/C=CC(=O)O1
- H2O (WATER; mnx:WATER), H2O, charge 0, SMILES [H]O[H]
EC numbers: 3.1.1.45 (carboxymethylenebutenolidase)

The same reaction in each source database:
- SABIO-RK 8013: H2O + trans-4-Carboxymethylenebut-2-en-4-olide = HCl + 2-Maleylacetate
